Phosphorylated transcription factor RLM1 (Transcription factor RLM1, RLM1, UniProt Q12224)

Organism: Saccharomyces cerevisiae S288C
Modifications: Phosphate on RLM1

Regulation
Mitogen-activated protein kinase SLT2/MPK1 activates (+) Phosphorylated transcription factor RLM1

Function
May function as a transcription factor downstream of MPK1 that is subject to activation by the MPK1 mitogen-activated protein kinase pathway. Binds to the DNA sequence 5'-CTA[TA](4)TAG-3'. At least some RML1 target genes are involved in cell wall biosynthesis.